Organism: Homo sapiens

Subunits:
DNA methyltransferase 1-associated protein 1 (DMAP1, UniProt Q9NPF5). Involved in transcription repression and activation. Its interaction with HDAC2 may provide a mechanism for histone deacetylation in heterochromatin following replication of DNA at late firing origins. Can also repress transcription independently of histone deacetylase activity. May specifically potentiate DAXX-mediated repression of glucocorticoid receptor-dependent transcription. Component of the NuA4 histone acetyltransferase (HAT) complex which is involved in transcriptional activation of select genes principally by acetylation of nucleosomal histones H4 and H2A. This modification may both alter nucleosome - DNA interactions and promote interaction of the modified histones with other proteins which positively regulate transcription. This complex may be required for the activation of transcriptional programs associated with oncogene and proto-oncogene mediated growth induction, tumor suppressor mediated growth arrest and replicative senescence, apoptosis, and DNA repair. NuA4 may also play a direct role in DNA repair when recruited to sites of DNA damage. Participates in the nuclear localization of URI1 and increases its transcriptional corepressor activity.
DNA (cytosine-5)-methyltransferase 1 (DNMT1, UniProt P26358), EC 2.1.1.37. Methylates CpG residues. Preferentially methylates hemimethylated DNA. Associates with DNA replication sites in S phase maintaining the methylation pattern in the newly synthesized strand, that is essential for epigenetic inheritance. Associates with chromatin during G2 and M phases to maintain DNA methylation independently of replication. It is responsible for maintaining methylation patterns established in development. DNA methylation is coordinated with methylation of histones. Mediates transcriptional repression by direct binding to HDAC2. In association with DNMT3B and via the recruitment of CTCFL/BORIS, involved in activation of BAG1 gene expression by modulating dimethylation of promoter histone H3 at H3K4 and H3K9.
Regulator of G-protein signaling 6 (RGS6, UniProt P49758). Inhibits signal transduction by increasing the GTPase activity of G protein alpha subunits thereby driving them into their inactive GDP-bound form. Activity on G(o)-alpha is specifically enhanced by the RGS6/Gbeta5 dimer.

Enzyme or complex: RGS6-DNMT1-DMAP1 complex